SynGO synapse annotation of Tnk2
GO-CAM causal activity model. Organism: Mus musculus.
Rationale: Fig 5 shows localisation of TNK2 (ACK1) to both axon terminals and dendritic spines using DAB immunolocalization in mouse hippocampus, neocortex and cerebellum. As the molecule does not contain a transmembrane domain or membrane binding motif, its localisation is cytosolic.. Experimental description: M&M:" Adult mice (NMRI mice). " "incubated with rabbit antibody to Ack1/Pyk1 (1:100) for 2 days at 4°C." "Two rabbit polyclonal antibodies (384 and 385) were generated using the GST fusion proteins corresponding to the proline-rich region (amino acids 502-1008) following standard protocols (Harlow, 1988)."

Annotated activities:
1. activity of Tnk2 [PMID 16052498]
   occurs in: presynaptic cytosol (part of cerebellum) [PMID 16052498]

2. activity of Tnk2 [PMID 16052498]
   occurs in: presynaptic cytosol (part of hippocampal formation) [PMID 16052498]

3. activity of Tnk2 [PMID 16052498]
   occurs in: presynaptic cytosol (part of neocortex) [PMID 16052498]

Gene products: Tnk2